AVP (Homo sapiens): relations recorded in Comparative Toxicogenomics Database
This database curates links between chemicals and genes. Its gene-to-gene pairs are inferred by rule, often only because both genes are linked to the same chemical, so the cited papers may not show a direct effect.

AVP catalyses a step that precedes the step catalysed by CGA [PMID 20683494, 23071612]; CGB3 [PMID 19541795, 20683494]; CGB5 [PMID 19541795, 20683494]; CGB8 [PMID 19541795, 20683494]; LHB [PMID 20683494, 23071612].
AVP changes the state of ARRB2 [PMID 20683494, 25191754]; CARM1 [PMID 20360387, 20683494]; DISC1 [PMID 16293762, 20683494]; ESR1 [PMID 20360387, 20683494]; GLP1R [PMID 20683494, 25191754]; GRK2 [PMID 20683494, 25191754]; HRH2 [PMID 20683494]; INHBA [PMID 20074812, 20683494]; PDE4B [PMID 16293762, 20683494]; PRL [PMID 20074812, 20683494]; PTK2 [PMID 12826277, 20683494]; RAP1B [PMID 20683494, 21693435]; TFF1 [PMID 20360387, 20683494].
AVP controls production of 3',5'-cyclic AMP [PMID 20683494].
AVP has its expression controlled by APOE [PMID 31472362]; GPER1 [PMID 26200092].
AVP has its state changed by ABCC1 [PMID 3176582, 27297967]; ABCC11 [PMID 3176582, 20718756]; ABCC2 [PMID 3176582, 15864128]; ABCC4 [PMID 3176582, 21483698]; ABCG2 [PMID 3176582, 17032904, 18829547, 19232821, 21971989]; ARID5B [PMID 3176582, 24712521]; MTHFR [PMID 3176582, 24241962]; SLC19A1 [PMID 3176582, 25078587]; SLC22A6 [PMID 3176582, 12388633, 16098483, 16133044, 27377006, 28890383]; SLC22A7 [PMID 3176582, 12065749, 15901346]; SLC22A8 [PMID 3176582, 16098483, 27377006, 28890383, 35019195]; SLC22A9 [PMID 12388633, 16133044]; SLC46A1 [PMID 3176582, 21879757]; SLCO1A2 [PMID 3176582, 16702441]; SLCO1B1 [PMID 3176582, 24712521].
AVP is affected by 1-(propan-2-ylamino)-3-(2-prop-2-enoxyphenoxy)-2-propanol [PMID 6367368]; L-dopa [PMID 6850280]; Mesna [PMID 2261371]; U0126 [PMID 26200092]; Vincristine [PMID 4356234]; antipsychotic agent [PMID 3567260]; apomorphine [PMID 16575035]; benzo[a]pyrene [PMID 27901495]; carvedilol [PMID 12523682]; chloroquine [PMID 22791344]; chlorpromazine [PMID 3567260]; chlorpropamide [PMID 5029389]; desflurane [PMID 8017643]; endocannabinoid [PMID 30102254]; fluvoxamine [PMID 11195401]; hydrochlorothiazide [PMID 6635723]; ifosfamide [PMID 2261371]; indometacin [PMID 16133044]; isoflurane [PMID 1897344]; labetalol [PMID 1897344]; methotrexate [PMID 3176582]; metoclopramide [PMID 16575035]; naloxone [PMID 6850280]; propofol [PMID 8017643]; raloxifene hydrochloride [PMID 26200092].
AVP is affected by sodium chloride [PMID 7923825]; sotrastaurin [PMID 26200092]; valproic acid [PMID 29154799].
AVP is in a complex with AVPR1B; AVPR2; OXTR.